Organism: Homo sapiens
Source: DisGeNet, disease

Members (3):
- ITGB4, KRT14, KRT5

Category: Epidermolysis Bullosa Herpetiformis Dowling-Meara